Target: C3
Organism: Homo sapiens
Identifier: P01024
Protein name: Complement C3

Regulation collected from pathway and interaction resources:
C3 (Complement C3) activates C3 [HINT, HPRD, InnateDB, IntAct, SIGNOR; PMID 10622723, 11387479, 16177781, 17051150, 17051160, 17351618, 17684013, 17699522, 18687868, 19196712, 19503103, 19503104, 20654625, 21205667, 21285368, 21317894, 22086928, 22320225, 23184394, 25402769, 26715202, 27013439, 28671664, 29190743, 29497000, 31507604, 34117107, 34434196, 35327625, 35935935, 36127336, 36173177, 36947859, 37105991, 38655765, 26806831]
CFH (Complement factor H) inhibits C3 [BioGRID, DIP, HINT, HPRD, InnateDB, IntAct, SIGNOR, Wang; PMID 11367533, 21317894, 16023208, 19503104, 21285368, 21979047, 22320225, 25402769, 26715202, 28671664, 29190743, 9291131, 9988761, 19050261, 16612335]
CD46 (Membrane cofactor protein) inhibits C3 [HINT, HPRD, InnateDB, IntAct, Wang; PMID 18796626, 23086448, 27013439, 1717583, 10960475, 11971006, 2141838, 8666815]
CFI (Complement factor I) inhibits C3 [BioGRID, HINT, HPRD, InnateDB, SIGNOR, SPIKE, Wang; PMID 8648130, 1401896, 16023208, 18796626, 28671664, 9291131, 2141838, 26806831]
CTSG (Cathepsin G) activates C3 [HINT, HPRD, InnateDB, SIGNOR, Wang; PMID 1861080, 24355864, 24315997]
ABL1 (Tyrosine-protein kinase ABL1) acts on C3 [HPRD, PhosphoPoint; PMID 4062888]
C2 (Complement C2) activates C3 [HPRD, KEGG, Wang; PMID 3546307]
C2+C4A+C4B+2 complex activates C3 [SIGNOR; PMID 31331124]
C3+CFB complex activates C3 [SIGNOR; PMID 26489954]
C5 (Complement C5) activates C3 [HPRD, Wang; PMID 11367533]
CD55 (Complement decay-accelerating factor) inhibits C3 [HINT, SPIKE, Wang; PMID 27013439]
CFHR1 (Complement factor H-related protein 1) activates C3 [SIGNOR; PMID 27814381]
CSMD1 (CUB and sushi domain-containing protein 1) inhibits C3 [SIGNOR; PMID 28345259]
Signalling regulators without a cited paper, each activates C3: C4A, CD40LG, CFD, GNLY, IL1A, IL2, TF [Wang]; C4B+2 [KEGG, Wang]
Signalling regulators without a cited paper, each inhibits C3: ESR1, ESR2 [Wang]
Signalling regulators without a cited paper, each acts on C3: F12, PLG [SPIKE]
CEBPB (CCAAT/enhancer-binding protein beta) induces transcription of C3 [ExTRI, GEREDB, NTNU.Curated, SIGNOR; PMID 10594926, 18247123, 21308746, 22171262, 25617152]
ESR1 (Estrogen receptor) induces transcription of C3 [ExTRI, NTNU.Curated, PAZAR, RegNetwork, TFe, TRED, DoRothEA confidence A; PMID 10418989, 17478088, 8961270]
CEBPD (CCAAT/enhancer-binding protein delta) induces transcription of C3 [ExTRI, NTNU.Curated, ReMap, RegNetwork, TRED, TRRUST, DoRothEA confidence A; PMID 14725791, 8385337]
CEBPG (CCAAT/enhancer-binding protein gamma) induces transcription of C3 [ExTRI, NTNU.Curated; PMID 18247123]
CREB1 (Cyclic AMP-responsive element-binding protein 1) represses transcription of C3 [ExTRI, NTNU.Curated; PMID 21172805]
ESR2 (Estrogen receptor beta) induces transcription of C3 [ExTRI, NTNU.Curated, RegNetwork, TRED, DoRothEA confidence D; PMID 17478088]
HNF4A (Hepatocyte nuclear factor 4-alpha) induces transcription of C3 [ENCODE-proximal, ExTRI, IntAct, NTNU.Curated, PAZAR, DoRothEA confidence A; PMID 23628799]
NR1H2 (Oxysterols receptor LXR-beta) induces transcription of C3 [ExTRI, NTNU.Curated; PMID 22194611]
NR1H3 (Oxysterols receptor LXR-alpha) induces transcription of C3 [ExTRI, NTNU.Curated; PMID 22194611]
NR1H4 (Bile acid receptor) induces transcription of C3 [ExTRI, NTNU.Curated; PMID 15590640]
PPARA (Peroxisome proliferator-activated receptor alpha) induces transcription of C3 [ExTRI, NTNU.Curated; PMID 23168409]
TFAP2A (Transcription factor AP-2-alpha) represses transcription of C3 [ENCODE-proximal, ExTRI, NTNU.Curated; PMID 11278660]
TOX3 (TOX high mobility group box family member 3) induces transcription of C3 [ExTRI, NTNU.Curated; PMID 21172805]
Cleavage at Arg671 by C3 [SIGNOR; PMID 26489954, 26806831]; CFB [SIGNOR; PMID 26489954]; C4B+2 [SIGNOR; PMID 31331124]; C4A [SIGNOR; PMID 31331124]; C2 [SIGNOR; PMID 31331124]
Cleavage at Arg748 by C3 [SIGNOR; PMID 26489954, 26806831]; CTSG [SIGNOR; PMID 1861080]; CFB [SIGNOR; PMID 26489954]; C4B+2 [SIGNOR; PMID 31331124]; C4A [SIGNOR; PMID 31331124]; C2 [SIGNOR; PMID 31331124]
Cleavage at Leu751 by CTSG [SIGNOR; PMID 1861080]
Binding partners, no direction known: CFB [DIP, HINT, HPRD, InnateDB, Lit-BM-17, Wang; PMID 19255449, 11367533, 17921140, 19503103, 21205667, 31507604, 36173177, 36947859, 10610782, 8648130]; CFHR4 [HPRD, IntAct; PMID 10622723, 20042240, 22518841]; CFP [BioGRID, HINT, HPRD; PMID 11513971, 3421908, 24797388, 31507604, 31552043, 36173177]; HCN1 [HINT, IntAct; PMID 33961781, 37207277]; MASP1 [HPRD, InnateDB; PMID 9719152, 11527969]; VSIG4 [HINT, HPRD, Lit-BM-17, SPIKE; PMID 16530040, 17051150, 17145710]

Intercellular roles and location: extracellular, intracellular, receptor, secreted
SIGNOR pathways: Complement Signaling